Chorismate biosynthesis in Thermus thermophilus (strain ATCC BAA-163 / DSM 7039 / HB27)

Class: Metabolic intermediate biosynthesis

Sub-pathway: chorismate from D-erythrose 4-phosphate and phosphoenolpyruvate
Step 3 of 7: 3-dehydroquinate dehydratase, gene aroQ (TT_C0989), UniProt Q72IZ2, EC 4.2.1.10
  3-dehydroquinate = 3-dehydroshikimate + H2O [RHEA:21096]
  Function: Catalyzes a trans-dehydration via an enolate intermediate.
  Evidence for the pathway: by sequence model
Step 4 of 7: Shikimate dehydrogenase (NADP(+)), gene aroE (TT_C0688), UniProt Q72JT0, EC 1.1.1.25
  shikimate + NADP(+) = 3-dehydroshikimate + NADPH + H(+) [RHEA:17737]
  Evidence for the pathway: by sequence model
Step 5 of 7: Shikimate kinase, gene aroK (TT_C1019), UniProt Q72IW2, EC 2.7.1.71
  shikimate + ATP = 3-phosphoshikimate + ADP + H(+) [RHEA:13121]
  Cofactors: Mg(2+)
  Location: Cytoplasm
  Evidence for the pathway: by sequence model
Step 6 of 7: 3-phosphoshikimate 1-carboxyvinyltransferase, gene aroA (TT_C0088), UniProt Q72LH1, EC 2.5.1.19
  3-phosphoshikimate + phosphoenolpyruvate => 5-O-(1-carboxyvinyl)-3-phosphoshikimate + phosphate [RHEA:21256]
  Location: Cytoplasm
  Function: Catalyzes the transfer of the enolpyruvyl moiety of phosphoenolpyruvate (PEP) to the 5-hydroxyl of shikimate-3-phosphate (S3P) to produce enolpyruvyl shikimate-3-phosphate and inorganic phosphate.
  Evidence for the pathway: by sequence model
Step 7 of 7: Chorismate synthase, gene aroC (TT_C1018), UniProt Q72IW3, EC 4.2.3.5
  5-O-(1-carboxyvinyl)-3-phosphoshikimate = chorismate + phosphate [RHEA:21020]
  Cofactors: FMNH2
  Function: Catalyzes the anti-1,4-elimination of the C-3 phosphate and the C-6 proR hydrogen from 5-enolpyruvylshikimate-3-phosphate (EPSP) to yield chorismate, which is the branch point compound that serves as the starting substrate for the three terminal pathways of aromatic amino acid biosynthesis. This reaction introduces a second double bond into the aromatic ring system.
  Evidence for the pathway: by sequence model
